Ubiquinone biosynthesis in Psychrobacter arcticus (strain DSM 17307 / VKM B-2377 / 273-4)

Class: Cofactor biosynthesis

Member: 3-demethoxyubiquinol 3-hydroxylase, gene coq7 (Psyc_1512), UniProt Q4FRJ8, EC 1.14.99.60
  a 5-methoxy-2-methyl-3-(all-trans-polyprenyl)benzene-1,4-diol + AH2 + O2 = a 3-demethylubiquinol + A + H2O [RHEA:50908]
  Cofactors: Fe cation
  Location: Cell membrane; Peripheral membrane protein
  Function: Catalyzes the hydroxylation of 2-nonaprenyl-3-methyl-6-methoxy-1,4-benzoquinol during ubiquinone biosynthesis.
  Evidence for the pathway: by sequence model
Member: 4-hydroxybenzoate octaprenyltransferase, gene ubiA (Psyc_1702), UniProt Q4FR08, EC 2.5.1.39
  all-trans-octaprenyl diphosphate + 4-hydroxybenzoate = 4-hydroxy-3-(all-trans-octaprenyl)benzoate + diphosphate [RHEA:27782]
  Cofactors: Mg(2+)
  Location: Cell inner membrane; Multi-pass membrane protein
  Function: Catalyzes the prenylation of para-hydroxybenzoate (PHB) with an all-trans polyprenyl group. Mediates the second step in the final reaction sequence of ubiquinone-8 (UQ-8) biosynthesis, which is the condensation of the polyisoprenoid side chain with PHB, generating the first membrane-bound Q intermediate 3-octaprenyl-4-hydroxybenzoate.
  Evidence for the pathway: by sequence model
Member: Probable chorismate pyruvate-lyase, gene ubiC (Psyc_0289), UniProt Q4FUZ9, EC 4.1.3.40
  chorismate = 4-hydroxybenzoate + pyruvate [RHEA:16505]
  Location: Cytoplasm
  Evidence for the pathway: by sequence model
Member: Ubiquinone biosynthesis O-methyltransferase, gene ubiG (Psyc_0121), UniProt Q4FVG3, EC 2.1.1.222, 2.1.1.64
  a 3-demethylubiquinol + S-adenosyl-L-methionine = a ubiquinol + S-adenosyl-L-homocysteine + H(+) [RHEA:44380]
  a 3-(all-trans-polyprenyl)benzene-1,2-diol + S-adenosyl-L-methionine = a 2-methoxy-6-(all-trans-polyprenyl)phenol + S-adenosyl-L-homocysteine + H(+) [RHEA:31411]
  Evidence for the pathway: by sequence model
